Automatic matches of the figure's words to Homo sapiens gene names (unchecked): PLXNB2, MICE, TLR7, AIM2, NLRP3, IL5
Automatic matches of the figure's words to Mus musculus gene names (unchecked): Ps, Plxnb2, Tlr7, Ad, Aim2, Nlrp3, Il5

Caption: The activation and inhibition of the AIM2 and NLRP3 inflammasome in SLE, Ps, AD, and vitiligo. (A) In SLE, the AIM2 inflammasome can be activated by apopDNA in the patients. In psoriasis (Ps), the self-DNA in patients, dA:dT (after primed by IFN in keratinocyte) activate, while TLR-7/8/9, EFLA 945, and EGCG can inhibit the AIM2 inflammasome in Ps mice model or cultured cell lines. (B) In SLE, several NLRP3 activators (Nuclear dsDNA or dsDNA antibody, U1-snRNP, NETs, LL-37), and inhibitors (PCB2) have been identified in mice model or cell lines. In Ps, PlxnB2/ligand and miRNA155 activate the NLRP3 inflammasome, while BAY 11-7082, Rosmarinic acid, Cycloastragenol and EPD inhibit this inflammasome. In AD, activators (γ-hemolysins, D pteronyssinus, UVB eye irradiation) and inhibitors (α-toxin, Th2 milieu) of the NLRP3 inflammasome have been reported. In vitiligo, monobenzone, and H2O2 activate the NLRP3 inflammasome. (C) The active IL-1β and IL-18 might play multiple functions in immune skin disorders. Here, we showed their potential roles in the disease pathogenesis. In SLE, autoantibody binds with apopDNA, and generates immune complex. The immune complex might cause kidney damage, skin butterfly erythema and vasculopathy when it is deposited into different tissues. In Ps, IL-1β activates IL23/Th17 pathway, inducing a large number of inflammatory cytokines and chemokines. Neutrophils, Th17 cells, macrophages, and some other kind of immune cells infiltrate into skin. These immune cells crosstalk with keratinocytes and finally cause hyperproliferation in epidermis. In AD, the inflammasome regulates disease mainly through Th2 milieu. The typical symptoms include chronic, pruritic eczematous skin and the elevated serum concentrations of IgE. In vitiligo, the disease is regulated by IFN-γ-CXCR3–CXCL9/10 axis. The skin-resident melanocytes-specific CD8+ cells kill melanocytes, and finally cause depigmented skin patches.
Paper: Inflammasomes in Common Immune-Related Skin Diseases. Lili Tang, et al. Front Immunol. 2020;11:882. PMC7247819, F2
Pathway figure: Activation and inhibition of the AIM2 and NLRP3 inflammasome in SLE, Ps, AD, and vitiligo
